CDKL5
Organism: Homo sapiens
Identifier: O76039
Protein name: Cyclin-dependent kinase-like 5

Regulation collected from pathway and interaction resources:
- CDKL5 (Cyclin-dependent kinase-like 5) activates CDKL5 [BioGRID, Kinexus, PhosphoSite, SIGNOR, iPTMnet; PMID 16935860, 18691976, 34605059]
- DYRK1A (Dual specificity tyrosine-phosphorylation-regulated kinase 1A) acts on CDKL5 [PhosphoSite, REACH, Sparser; PMID 27840050, 32587608]
- AR (Androgen receptor) induces transcription of CDKL5 [DoRothEA-A, DoRothEA-reviews, HTRIdb, DoRothEA confidence A; PMID 17721441, 20610535]
- E2F4 (Transcription factor E2F4) regulates transcription of CDKL5 [HTRIdb; PMID 17531812]
- MECP2 (Methyl-CpG-binding protein 2) represses transcription of CDKL5 [TRRUST, DoRothEA confidence D; PMID 16330482]
- MEF2C (Myocyte-specific enhancer factor 2C) induces transcription of CDKL5 [GEREDB, HOCOMOCO, JASPAR, SIGNOR, TRRUST, DoRothEA confidence C; PMID 20513142]
- MYCN (N-myc proto-oncogene protein) represses transcription of CDKL5 [ExTRI, NTNU.Curated; PMID 22921766]
- Phosphorylation at Thr169 by CDKL5 [KEA, PhosphoSite, SIGNOR; PMID 16935860]
- Phosphorylation at Tyr171 by CDKL5 [HPRD, KEA, PhosphoSite, SIGNOR; PMID 18691976, 16935860]
- Phosphorylation at Ser308 by DYRK1A [PhosphoSite, REACH, Sparser; PMID 32587608]
- Binding partners, no direction known: ABL1 [DOMINO, SPIKE; PMID 17474147]; FYN [DOMINO, SPIKE; PMID 17474147]; MLH1 [HuRI, IntAct; PMID 21653829, 32296183]

Intercellular roles and location: intracellular, receptor
NetPath pathways: Brain-derived neurotrophic factor (BDNF)